VEZF1
Type: protein
Organism: Homo sapiens
Identifier: Q14119
Protein name: Vascular endothelial zinc finger 1

Targets:
VEZF1 increases the expression of EDN1 by transcriptional regulation. PMID 11504723
VEZF1 represses the expression of CITED2 by transcriptional regulation. PMID 29794136